Trp_leader regulon
Escherichia coli str. K-12 substr. MG1655, RegPrecise 3

Biological process: Tryptophan biosynthesis
Regulator family: RF00513
Regulog: Trp_leader - Enterobacteriales
Regulator type: RNA regulatory element
Size: 5 genes in 1 operons
Method: comparative genomics reconstruction; positions are relative to the first gene's start codon

Regulated operons:
- trpE-trpGD-trpC-trpB-trpA. Element: GAAAGGTTGGTGGCG... at -116 (score 93.4). Genes: trpE (b1264): Anthranilate synthase, aminase component (EC 4.1.3.27); trpGD (b1263): Anthranilate synthase, amidotransferase component (EC 4.1.3.27) / Anthranilate phosphoribosyltransferase (EC 2.4.2.18) # TrpAb/TrpB; trpC (b1262): Indole-3-glycerol phosphate synthase (EC 4.1.1.48) / Phosphoribosylanthranilate isomerase (EC 5.3.1.24); trpB (b1261): Tryptophan synthase beta chain (EC 4.2.1.20); trpA (b1260): Tryptophan synthase alpha chain (EC 4.2.1.20).
